IREB2: pathway-derived functional interactions
Reactome functional interaction network. Organism: Homo sapiens.

IREB2 is acted on by [catalysis] CUL1, FBXL5, NEDD8, SKP1.
IREB2 is functionally linked, without direction, to [shared input] RPS27A, UBA52, UBB, UBC.
IREB2 is inhibited by (-) [inhibition] GLRX3.